Pathway: L-threonine biosynthesis
Organism: Bacillus licheniformis (strain ATCC 14580 / DSM 13 / JCM 2505 / CCUG 7422 / NBRC 12200 / NCIMB 9375 / NCTC 10341 / NRRL NRS-1264 / Gibson 46)

Class: Amino-acid biosynthesis

Sub-pathway: L-threonine from L-aspartate
Step 4 of 5: Homoserine kinase, gene thrB (BLi03412), UniProt Q65FC4, EC 2.7.1.39
  L-homoserine + ATP = O-phospho-L-homoserine + ADP + H(+) [RHEA:13985]
  Location: Cytoplasm
  Evidence for the pathway: by sequence model
